Relations of Homo sapiens SMTNL1 in Comparative Toxicogenomics Database, through Pathway Commons

SMTNL1 is affected by aristolochic acid A [PMID 33212167]; benzo[a]pyrene [PMID 27901495]; paracetamol [PMID 29067470].